MANF
Organism: Homo sapiens
Identifier: P55145
Protein name: Mesencephalic astrocyte-derived neurotrophic factor

Regulation collected from pathway and interaction resources:
1. ATF6 (Cyclic AMP-dependent transcription factor ATF-6 alpha) induces transcription of MANF [ExTRI, NTNU.Curated; PMID 23864333]
2. ATF6B (Cyclic AMP-dependent transcription factor ATF-6 beta) induces transcription of MANF [ExTRI, NTNU.Curated; PMID 23864333]
3. XBP1 (X-box-binding protein 1) induces transcription of MANF [ExTRI, NTNU.Curated; PMID 23864333]
4. YY1 (Transcriptional repressor protein YY1) induces transcription of MANF [DoRothEA-A, HOCOMOCO, JASPAR, ORegAnno, DoRothEA confidence A; PMID 22951020]

Intercellular roles and location: ecm, extracellular, intracellular, ligand, secreted